monoethyl phthalate (part 2 of 3)
Mus musculus, Comparative Toxicogenomics Database, MeSH C581825

- [monoethyl phthalate co-treated with mono-(2-ethylhexyl)phthalate co-treated with monobutyl phthalate co-treated with monoisononylphthalate co-treated with mono-isobutyl phthalate co-treated with mono-benzyl phthalate] affects the expression of FKBP6 mRNA (PMID 39752319)
- [monoethyl phthalate co-treated with mono-(2-ethylhexyl)phthalate co-treated with monobutyl phthalate co-treated with monoisononylphthalate co-treated with mono-isobutyl phthalate co-treated with mono-benzyl phthalate] affects the expression of FMN1 mRNA (PMID 39752319)
- [monoethyl phthalate co-treated with mono-(2-ethylhexyl)phthalate co-treated with monobutyl phthalate co-treated with monoisononylphthalate co-treated with mono-isobutyl phthalate co-treated with mono-benzyl phthalate] affects the expression of FRZB mRNA (PMID 39752319)
- [monoethyl phthalate co-treated with mono-(2-ethylhexyl)phthalate co-treated with mono-isobutyl phthalate co-treated with monoisononylphthalate co-treated with mono-benzyl phthalate] results in decreased expression of FSHR mRNA (PMID 31884101)
- [monoethyl phthalate co-treated with mono-(2-ethylhexyl)phthalate co-treated with monobutyl phthalate co-treated with monoisononylphthalate co-treated with mono-isobutyl phthalate co-treated with mono-benzyl phthalate] affects the expression of GAS6 mRNA (PMID 39752319)
- [monoethyl phthalate co-treated with mono-(2-ethylhexyl)phthalate co-treated with monobutyl phthalate co-treated with monoisononylphthalate co-treated with mono-isobutyl phthalate co-treated with mono-benzyl phthalate] affects the expression of GCLM mRNA (PMID 39752319)
- [monoethyl phthalate co-treated with mono-(2-ethylhexyl)phthalate co-treated with monobutyl phthalate co-treated with monoisononylphthalate co-treated with mono-isobutyl phthalate co-treated with mono-benzyl phthalate] affects the expression of GCNT1 mRNA (PMID 39752319)
- [monoethyl phthalate co-treated with mono-(2-ethylhexyl)phthalate co-treated with monobutyl phthalate co-treated with monoisononylphthalate co-treated with mono-isobutyl phthalate co-treated with mono-benzyl phthalate] affects the expression of GGH mRNA (PMID 39752319)
- [monoethyl phthalate co-treated with mono-(2-ethylhexyl)phthalate co-treated with monobutyl phthalate co-treated with monoisononylphthalate co-treated with mono-isobutyl phthalate co-treated with mono-benzyl phthalate] affects the expression of GLUL mRNA (PMID 39752319)
- [monoethyl phthalate co-treated with mono-(2-ethylhexyl)phthalate co-treated with monobutyl phthalate co-treated with monoisononylphthalate co-treated with mono-isobutyl phthalate co-treated with mono-benzyl phthalate] affects the expression of GMNN mRNA (PMID 39752319)
- [monoethyl phthalate co-treated with mono-(2-ethylhexyl)phthalate co-treated with monobutyl phthalate co-treated with monoisononylphthalate co-treated with mono-isobutyl phthalate co-treated with mono-benzyl phthalate] affects the expression of GPAM mRNA (PMID 39752319)
- [monoethyl phthalate co-treated with mono-(2-ethylhexyl)phthalate co-treated with mono-isobutyl phthalate co-treated with monoisononylphthalate co-treated with mono-benzyl phthalate] results in decreased expression of GPX1 mRNA (PMID 31884101)
- [monoethyl phthalate co-treated with mono-(2-ethylhexyl)phthalate co-treated with monobutyl phthalate co-treated with monoisononylphthalate co-treated with mono-isobutyl phthalate co-treated with mono-benzyl phthalate] affects the expression of GPX7 mRNA (PMID 39752319)
- [monoethyl phthalate co-treated with mono-(2-ethylhexyl)phthalate co-treated with monobutyl phthalate co-treated with monoisononylphthalate co-treated with mono-isobutyl phthalate co-treated with mono-benzyl phthalate] affects the expression of GREM1 mRNA (PMID 39752319)
- [monoethyl phthalate co-treated with mono-(2-ethylhexyl)phthalate co-treated with mono-isobutyl phthalate co-treated with monoisononylphthalate co-treated with mono-benzyl phthalate] results in increased expression of GSR mRNA (PMID 31884101)
- [monoethyl phthalate co-treated with mono-(2-ethylhexyl)phthalate co-treated with monobutyl phthalate co-treated with monoisononylphthalate co-treated with mono-isobutyl phthalate co-treated with mono-benzyl phthalate] affects the expression of H1F4 mRNA (PMID 39752319)
- [monoethyl phthalate co-treated with mono-(2-ethylhexyl)phthalate co-treated with monobutyl phthalate co-treated with monoisononylphthalate co-treated with mono-isobutyl phthalate co-treated with mono-benzyl phthalate] affects the expression of H2AC10 mRNA (PMID 39752319)
- [monoethyl phthalate co-treated with mono-(2-ethylhexyl)phthalate co-treated with monobutyl phthalate co-treated with monoisononylphthalate co-treated with mono-isobutyl phthalate co-treated with mono-benzyl phthalate] affects the expression of H2AX mRNA (PMID 39752319)
- [monoethyl phthalate co-treated with mono-(2-ethylhexyl)phthalate co-treated with monobutyl phthalate co-treated with monoisononylphthalate co-treated with mono-isobutyl phthalate co-treated with mono-benzyl phthalate] affects the expression of H3C3 mRNA (PMID 39752319)
- [monoethyl phthalate co-treated with mono-(2-ethylhexyl)phthalate co-treated with monobutyl phthalate co-treated with monoisononylphthalate co-treated with mono-isobutyl phthalate co-treated with mono-benzyl phthalate] affects the expression of HEYL mRNA (PMID 39752319)
- [monoethyl phthalate co-treated with mono-(2-ethylhexyl)phthalate co-treated with monobutyl phthalate co-treated with monoisononylphthalate co-treated with mono-isobutyl phthalate co-treated with mono-benzyl phthalate] affects the expression of HMGB2 mRNA (PMID 39752319)
- [monoethyl phthalate co-treated with mono-(2-ethylhexyl)phthalate co-treated with monobutyl phthalate co-treated with monoisononylphthalate co-treated with mono-isobutyl phthalate co-treated with mono-benzyl phthalate] affects the expression of HMMR mRNA (PMID 39752319)
- [monoethyl phthalate co-treated with mono-(2-ethylhexyl)phthalate co-treated with monobutyl phthalate co-treated with monoisononylphthalate co-treated with mono-isobutyl phthalate co-treated with mono-benzyl phthalate] affects the expression of HNRNPA1 mRNA (PMID 39752319)
- [monoethyl phthalate co-treated with mono-(2-ethylhexyl)phthalate co-treated with monobutyl phthalate co-treated with monoisononylphthalate co-treated with mono-isobutyl phthalate co-treated with mono-benzyl phthalate] results in increased expression of HP mRNA (PMID 39150890)
- [monoethyl phthalate co-treated with mono-(2-ethylhexyl)phthalate co-treated with monobutyl phthalate co-treated with monoisononylphthalate co-treated with mono-isobutyl phthalate co-treated with mono-benzyl phthalate] affects the expression of HPGD mRNA (PMID 39752319)
- [monoethyl phthalate co-treated with mono-(2-ethylhexyl)phthalate co-treated with mono-isobutyl phthalate co-treated with monoisononylphthalate co-treated with mono-benzyl phthalate] results in decreased expression of HSD17B1 mRNA (PMID 31884101)
- [monoethyl phthalate co-treated with mono-(2-ethylhexyl)phthalate co-treated with monobutyl phthalate co-treated with monoisononylphthalate co-treated with mono-isobutyl phthalate co-treated with mono-benzyl phthalate] results in decreased expression of HSD3B1 mRNA (PMID 39150890)
- [monoethyl phthalate co-treated with mono-(2-ethylhexyl)phthalate co-treated with mono-isobutyl phthalate co-treated with monoisononylphthalate co-treated with mono-benzyl phthalate] results in decreased expression of HSD3B1 mRNA (PMID 31884101)
- [monoethyl phthalate co-treated with mono-(2-ethylhexyl)phthalate co-treated with monobutyl phthalate co-treated with monoisononylphthalate co-treated with mono-isobutyl phthalate co-treated with mono-benzyl phthalate] affects the expression of IGFBP2 mRNA (PMID 39752319)
- [monoethyl phthalate co-treated with mono-(2-ethylhexyl)phthalate co-treated with monobutyl phthalate co-treated with monoisononylphthalate co-treated with mono-isobutyl phthalate co-treated with mono-benzyl phthalate] affects the expression of IL25 mRNA (PMID 39752319)
- [monoethyl phthalate co-treated with mono-(2-ethylhexyl)phthalate co-treated with monobutyl phthalate co-treated with monoisononylphthalate co-treated with mono-isobutyl phthalate co-treated with mono-benzyl phthalate] affects the expression of INCENP mRNA (PMID 39752319)
- [monoethyl phthalate co-treated with mono-(2-ethylhexyl)phthalate co-treated with monobutyl phthalate co-treated with monoisononylphthalate co-treated with mono-isobutyl phthalate co-treated with mono-benzyl phthalate] affects the expression of IRF2BPL mRNA (PMID 39752319)
- [monoethyl phthalate co-treated with mono-(2-ethylhexyl)phthalate co-treated with monobutyl phthalate co-treated with monoisononylphthalate co-treated with mono-isobutyl phthalate co-treated with mono-benzyl phthalate] affects the expression of ITGA6 mRNA (PMID 39752319)
- [monoethyl phthalate co-treated with mono-(2-ethylhexyl)phthalate co-treated with monobutyl phthalate co-treated with monoisononylphthalate co-treated with mono-isobutyl phthalate co-treated with mono-benzyl phthalate] affects the expression of IZUMO4 mRNA (PMID 39752319)
- [monoethyl phthalate co-treated with mono-(2-ethylhexyl)phthalate co-treated with monobutyl phthalate co-treated with monoisononylphthalate co-treated with mono-isobutyl phthalate co-treated with mono-benzyl phthalate] affects the expression of JAM3 mRNA (PMID 39752319)
- [monoethyl phthalate co-treated with mono-(2-ethylhexyl)phthalate co-treated with monobutyl phthalate co-treated with monoisononylphthalate co-treated with mono-isobutyl phthalate co-treated with mono-benzyl phthalate] affects the expression of KAT2B mRNA (PMID 39752319)
- [monoethyl phthalate co-treated with mono-(2-ethylhexyl)phthalate co-treated with monobutyl phthalate co-treated with monoisononylphthalate co-treated with mono-isobutyl phthalate co-treated with mono-benzyl phthalate] affects the expression of KCNK1 mRNA (PMID 39752319)
- [monoethyl phthalate co-treated with mono-(2-ethylhexyl)phthalate co-treated with monobutyl phthalate co-treated with monoisononylphthalate co-treated with mono-isobutyl phthalate co-treated with mono-benzyl phthalate] affects the expression of KCTD14 mRNA (PMID 39752319)
- [monoethyl phthalate co-treated with mono-(2-ethylhexyl)phthalate co-treated with monobutyl phthalate co-treated with monoisononylphthalate co-treated with mono-isobutyl phthalate co-treated with mono-benzyl phthalate] affects the expression of KDELR2 mRNA (PMID 39752319)
- [monoethyl phthalate co-treated with mono-(2-ethylhexyl)phthalate co-treated with monobutyl phthalate co-treated with monoisononylphthalate co-treated with mono-isobutyl phthalate co-treated with mono-benzyl phthalate] affects the expression of KIF15 mRNA (PMID 39752319)
- [monoethyl phthalate co-treated with mono-(2-ethylhexyl)phthalate co-treated with monobutyl phthalate co-treated with monoisononylphthalate co-treated with mono-isobutyl phthalate co-treated with mono-benzyl phthalate] affects the expression of KIF5B mRNA (PMID 39752319)
- [monoethyl phthalate co-treated with mono-(2-ethylhexyl)phthalate co-treated with monobutyl phthalate co-treated with monoisononylphthalate co-treated with mono-isobutyl phthalate co-treated with mono-benzyl phthalate] affects the expression of KIFC1 mRNA (PMID 39752319)
- [monoethyl phthalate co-treated with mono-(2-ethylhexyl)phthalate co-treated with monobutyl phthalate co-treated with monoisononylphthalate co-treated with mono-isobutyl phthalate co-treated with mono-benzyl phthalate] affects the expression of KITL mRNA (PMID 39752319)
- [monoethyl phthalate co-treated with mono-(2-ethylhexyl)phthalate co-treated with monobutyl phthalate co-treated with monoisononylphthalate co-treated with mono-isobutyl phthalate co-treated with mono-benzyl phthalate] affects the expression of KNSTRN mRNA (PMID 39752319)
- [monoethyl phthalate co-treated with mono-(2-ethylhexyl)phthalate co-treated with monobutyl phthalate co-treated with monoisononylphthalate co-treated with mono-isobutyl phthalate co-treated with mono-benzyl phthalate] affects the expression of KPNA2 mRNA (PMID 39752319)
- [monoethyl phthalate co-treated with mono-(2-ethylhexyl)phthalate co-treated with monobutyl phthalate co-treated with monoisononylphthalate co-treated with mono-isobutyl phthalate co-treated with mono-benzyl phthalate] affects the expression of KRT79 mRNA (PMID 39752319)
- [monoethyl phthalate co-treated with mono-(2-ethylhexyl)phthalate co-treated with monobutyl phthalate co-treated with monoisononylphthalate co-treated with mono-isobutyl phthalate co-treated with mono-benzyl phthalate] affects the expression of LAYN mRNA (PMID 39752319)
- [monoethyl phthalate co-treated with mono-(2-ethylhexyl)phthalate co-treated with mono-isobutyl phthalate co-treated with monoisononylphthalate co-treated with mono-benzyl phthalate] results in decreased expression of LHCGR mRNA (PMID 31884101)
- [monoethyl phthalate co-treated with mono-(2-ethylhexyl)phthalate co-treated with monobutyl phthalate co-treated with monoisononylphthalate co-treated with mono-isobutyl phthalate co-treated with mono-benzyl phthalate] affects the expression of LOXL1 mRNA (PMID 39752319)
- [monoethyl phthalate co-treated with mono-(2-ethylhexyl)phthalate co-treated with monobutyl phthalate co-treated with monoisononylphthalate co-treated with mono-isobutyl phthalate co-treated with mono-benzyl phthalate] affects the expression of LRRC59 mRNA (PMID 39752319)
- [monoethyl phthalate co-treated with mono-(2-ethylhexyl)phthalate co-treated with monobutyl phthalate co-treated with monoisononylphthalate co-treated with mono-isobutyl phthalate co-treated with mono-benzyl phthalate] affects the expression of LRRN1 mRNA (PMID 39752319)
- [monoethyl phthalate co-treated with mono-(2-ethylhexyl)phthalate co-treated with monobutyl phthalate co-treated with monoisononylphthalate co-treated with mono-isobutyl phthalate co-treated with mono-benzyl phthalate] affects the expression of LSM2 mRNA (PMID 39752319)
- [monoethyl phthalate co-treated with mono-(2-ethylhexyl)phthalate co-treated with monobutyl phthalate co-treated with monoisononylphthalate co-treated with mono-isobutyl phthalate co-treated with mono-benzyl phthalate] affects the expression of MAD2L1 mRNA (PMID 39752319)
- [monoethyl phthalate co-treated with mono-(2-ethylhexyl)phthalate co-treated with monobutyl phthalate co-treated with monoisononylphthalate co-treated with mono-isobutyl phthalate co-treated with mono-benzyl phthalate] affects the expression of MAP2 mRNA (PMID 39752319)
- [monoethyl phthalate co-treated with mono-(2-ethylhexyl)phthalate co-treated with monobutyl phthalate co-treated with monoisononylphthalate co-treated with mono-isobutyl phthalate co-treated with mono-benzyl phthalate] affects the expression of MARK1 mRNA (PMID 39752319)
- [monoethyl phthalate co-treated with mono-(2-ethylhexyl)phthalate co-treated with monobutyl phthalate co-treated with monoisononylphthalate co-treated with mono-isobutyl phthalate co-treated with mono-benzyl phthalate] affects the expression of MCM3 mRNA (PMID 39752319)
- [monoethyl phthalate co-treated with mono-(2-ethylhexyl)phthalate co-treated with monobutyl phthalate co-treated with monoisononylphthalate co-treated with mono-isobutyl phthalate co-treated with mono-benzyl phthalate] affects the expression of MEG3 mRNA (PMID 39752319)
- [monoethyl phthalate co-treated with mono-(2-ethylhexyl)phthalate co-treated with monobutyl phthalate co-treated with monoisononylphthalate co-treated with mono-isobutyl phthalate co-treated with mono-benzyl phthalate] affects the expression of MFSD2A mRNA (PMID 39752319)
- [monoethyl phthalate co-treated with mono-(2-ethylhexyl)phthalate co-treated with monobutyl phthalate co-treated with monoisononylphthalate co-treated with mono-isobutyl phthalate co-treated with mono-benzyl phthalate] results in increased expression of MGLL mRNA (PMID 39150890)
- [monoethyl phthalate co-treated with mono-(2-ethylhexyl)phthalate co-treated with monobutyl phthalate co-treated with monoisononylphthalate co-treated with mono-isobutyl phthalate co-treated with mono-benzyl phthalate] affects the expression of MGST1 mRNA (PMID 39752319)
- [monoethyl phthalate co-treated with mono-(2-ethylhexyl)phthalate co-treated with monobutyl phthalate co-treated with monoisononylphthalate co-treated with mono-isobutyl phthalate co-treated with mono-benzyl phthalate] affects the expression of MIS18BP1 mRNA (PMID 39752319)
- [monoethyl phthalate co-treated with mono-(2-ethylhexyl)phthalate co-treated with monobutyl phthalate co-treated with monoisononylphthalate co-treated with mono-isobutyl phthalate co-treated with mono-benzyl phthalate] affects the expression of MKI67 mRNA (PMID 39752319)
- [monoethyl phthalate co-treated with mono-(2-ethylhexyl)phthalate co-treated with mono-isobutyl phthalate co-treated with monoisononylphthalate co-treated with mono-benzyl phthalate] results in decreased expression of MKI67 mRNA (PMID 31884101)
- [monoethyl phthalate co-treated with mono-(2-ethylhexyl)phthalate co-treated with monobutyl phthalate co-treated with monoisononylphthalate co-treated with mono-isobutyl phthalate co-treated with mono-benzyl phthalate] affects the expression of MMP3 mRNA (PMID 39752319)
- [monoethyl phthalate co-treated with mono-(2-ethylhexyl)phthalate co-treated with monobutyl phthalate co-treated with monoisononylphthalate co-treated with mono-isobutyl phthalate co-treated with mono-benzyl phthalate] affects the expression of MNS1 mRNA (PMID 39752319)
- [monoethyl phthalate co-treated with mono-(2-ethylhexyl)phthalate co-treated with monobutyl phthalate co-treated with monoisononylphthalate co-treated with mono-isobutyl phthalate co-treated with mono-benzyl phthalate] affects the expression of MRPS21 mRNA (PMID 39752319)
- [monoethyl phthalate co-treated with mono-(2-ethylhexyl)phthalate co-treated with monobutyl phthalate co-treated with monoisononylphthalate co-treated with mono-isobutyl phthalate co-treated with mono-benzyl phthalate] affects the expression of NCAPG mRNA (PMID 39752319)
- [monoethyl phthalate co-treated with mono-(2-ethylhexyl)phthalate co-treated with monobutyl phthalate co-treated with monoisononylphthalate co-treated with mono-isobutyl phthalate co-treated with mono-benzyl phthalate] affects the expression of NCAPH mRNA (PMID 39752319)
- [monoethyl phthalate co-treated with mono-(2-ethylhexyl)phthalate co-treated with monobutyl phthalate co-treated with monoisononylphthalate co-treated with mono-isobutyl phthalate co-treated with mono-benzyl phthalate] affects the expression of NDUFS4 mRNA (PMID 39752319)
- [monoethyl phthalate co-treated with mono-(2-ethylhexyl)phthalate co-treated with monobutyl phthalate co-treated with monoisononylphthalate co-treated with mono-isobutyl phthalate co-treated with mono-benzyl phthalate] affects the expression of NEK10 mRNA (PMID 39752319)
- [monoethyl phthalate co-treated with mono-(2-ethylhexyl)phthalate co-treated with monobutyl phthalate co-treated with monoisononylphthalate co-treated with mono-isobutyl phthalate co-treated with mono-benzyl phthalate] affects the expression of NPEPPS mRNA (PMID 39752319)
- [monoethyl phthalate co-treated with mono-(2-ethylhexyl)phthalate co-treated with monobutyl phthalate co-treated with monoisononylphthalate co-treated with mono-isobutyl phthalate co-treated with mono-benzyl phthalate] affects the expression of NPM1 mRNA (PMID 39752319)
- [monoethyl phthalate co-treated with mono-(2-ethylhexyl)phthalate co-treated with monobutyl phthalate co-treated with monoisononylphthalate co-treated with mono-isobutyl phthalate co-treated with mono-benzyl phthalate] affects the expression of NPY1R mRNA (PMID 39752319)
- [monoethyl phthalate co-treated with mono-(2-ethylhexyl)phthalate co-treated with mono-isobutyl phthalate co-treated with monoisononylphthalate co-treated with mono-benzyl phthalate] results in increased expression of NR1I3 mRNA (PMID 31884101)
- [monoethyl phthalate co-treated with mono-(2-ethylhexyl)phthalate co-treated with monobutyl phthalate co-treated with monoisononylphthalate co-treated with mono-isobutyl phthalate co-treated with mono-benzyl phthalate] affects the expression of NUP62CL mRNA (PMID 39752319)
- [monoethyl phthalate co-treated with mono-(2-ethylhexyl)phthalate co-treated with monobutyl phthalate co-treated with monoisononylphthalate co-treated with mono-isobutyl phthalate co-treated with mono-benzyl phthalate] affects the expression of NUSAP1 mRNA (PMID 39752319)
- [monoethyl phthalate co-treated with mono-(2-ethylhexyl)phthalate co-treated with monobutyl phthalate co-treated with monoisononylphthalate co-treated with mono-isobutyl phthalate co-treated with mono-benzyl phthalate] affects the expression of ODC1 mRNA (PMID 39752319)
- [monoethyl phthalate co-treated with mono-(2-ethylhexyl)phthalate co-treated with monobutyl phthalate co-treated with monoisononylphthalate co-treated with mono-isobutyl phthalate co-treated with mono-benzyl phthalate] affects the expression of PANK1 mRNA (PMID 39752319)
- [monoethyl phthalate co-treated with mono-(2-ethylhexyl)phthalate co-treated with monobutyl phthalate co-treated with monoisononylphthalate co-treated with mono-isobutyl phthalate co-treated with mono-benzyl phthalate] affects the expression of PBX1 mRNA (PMID 39752319)
- [monoethyl phthalate co-treated with mono-(2-ethylhexyl)phthalate co-treated with monobutyl phthalate co-treated with monoisononylphthalate co-treated with mono-isobutyl phthalate co-treated with mono-benzyl phthalate] affects the expression of PCLAF mRNA (PMID 39752319)
- [monoethyl phthalate co-treated with mono-(2-ethylhexyl)phthalate co-treated with monobutyl phthalate co-treated with monoisononylphthalate co-treated with mono-isobutyl phthalate co-treated with mono-benzyl phthalate] affects the expression of PCSK5 mRNA (PMID 39752319)
- [monoethyl phthalate co-treated with mono-(2-ethylhexyl)phthalate co-treated with monobutyl phthalate co-treated with monoisononylphthalate co-treated with mono-isobutyl phthalate co-treated with mono-benzyl phthalate] affects the expression of PIK3R1 mRNA (PMID 39752319)
- [monoethyl phthalate co-treated with mono-(2-ethylhexyl)phthalate co-treated with monobutyl phthalate co-treated with monoisononylphthalate co-treated with mono-isobutyl phthalate co-treated with mono-benzyl phthalate] affects the expression of PLA1A mRNA (PMID 39752319)
- [monoethyl phthalate co-treated with mono-(2-ethylhexyl)phthalate co-treated with monobutyl phthalate co-treated with monoisononylphthalate co-treated with mono-isobutyl phthalate co-treated with mono-benzyl phthalate] results in increased expression of PLIN1 mRNA (PMID 39150890)
- [monoethyl phthalate co-treated with mono-(2-ethylhexyl)phthalate co-treated with monobutyl phthalate co-treated with monoisononylphthalate co-treated with mono-isobutyl phthalate co-treated with mono-benzyl phthalate] affects the expression of PLIN2 mRNA (PMID 39752319)
- [monoethyl phthalate co-treated with mono-(2-ethylhexyl)phthalate co-treated with monobutyl phthalate co-treated with monoisononylphthalate co-treated with mono-isobutyl phthalate co-treated with mono-benzyl phthalate] affects the expression of PLK1 mRNA (PMID 39752319)
- [monoethyl phthalate co-treated with mono-(2-ethylhexyl)phthalate co-treated with monobutyl phthalate co-treated with monoisononylphthalate co-treated with mono-isobutyl phthalate co-treated with mono-benzyl phthalate] affects the expression of PLK4 mRNA (PMID 39752319)
- [monoethyl phthalate co-treated with mono-(2-ethylhexyl)phthalate co-treated with monobutyl phthalate co-treated with monoisononylphthalate co-treated with mono-isobutyl phthalate co-treated with mono-benzyl phthalate] affects the expression of PLTP mRNA (PMID 39752319)
- [monoethyl phthalate co-treated with mono-(2-ethylhexyl)phthalate co-treated with monobutyl phthalate co-treated with monoisononylphthalate co-treated with mono-isobutyl phthalate co-treated with mono-benzyl phthalate] results in increased expression of PLTP mRNA (PMID 39150890)
- [monoethyl phthalate co-treated with mono-(2-ethylhexyl)phthalate co-treated with monobutyl phthalate co-treated with monoisononylphthalate co-treated with mono-isobutyl phthalate co-treated with mono-benzyl phthalate] affects the expression of PLXNB1 mRNA (PMID 39752319)
- [monoethyl phthalate co-treated with mono-(2-ethylhexyl)phthalate co-treated with monobutyl phthalate co-treated with monoisononylphthalate co-treated with mono-isobutyl phthalate co-treated with mono-benzyl phthalate] affects the expression of PNOC mRNA (PMID 39752319)
- [monoethyl phthalate co-treated with mono-(2-ethylhexyl)phthalate co-treated with mono-isobutyl phthalate co-treated with monoisononylphthalate co-treated with mono-benzyl phthalate] results in decreased expression of PPARA mRNA (PMID 31884101)
- [monoethyl phthalate co-treated with mono-(2-ethylhexyl)phthalate co-treated with mono-isobutyl phthalate co-treated with monoisononylphthalate co-treated with mono-benzyl phthalate] results in increased expression of PPARD mRNA (PMID 31884101)
- [monoethyl phthalate co-treated with mono-(2-ethylhexyl)phthalate co-treated with mono-isobutyl phthalate co-treated with monoisononylphthalate co-treated with mono-benzyl phthalate] results in increased expression of PPARG mRNA (PMID 31884101)
- [monoethyl phthalate co-treated with mono-(2-ethylhexyl)phthalate co-treated with monobutyl phthalate co-treated with monoisononylphthalate co-treated with mono-isobutyl phthalate co-treated with mono-benzyl phthalate] affects the expression of PPIH mRNA (PMID 39752319)
- [monoethyl phthalate co-treated with mono-(2-ethylhexyl)phthalate co-treated with monobutyl phthalate co-treated with monoisononylphthalate co-treated with mono-isobutyl phthalate co-treated with mono-benzyl phthalate] affects the expression of PPM1L mRNA (PMID 39752319)
- [monoethyl phthalate co-treated with mono-(2-ethylhexyl)phthalate co-treated with monobutyl phthalate co-treated with monoisononylphthalate co-treated with mono-isobutyl phthalate co-treated with mono-benzyl phthalate] affects the expression of PRC1 mRNA (PMID 39752319)
- [monoethyl phthalate co-treated with mono-(2-ethylhexyl)phthalate co-treated with monobutyl phthalate co-treated with monoisononylphthalate co-treated with mono-isobutyl phthalate co-treated with mono-benzyl phthalate] affects the expression of PRDM1 mRNA (PMID 39752319)
- [monoethyl phthalate co-treated with mono-(2-ethylhexyl)phthalate co-treated with monobutyl phthalate co-treated with monoisononylphthalate co-treated with mono-isobutyl phthalate co-treated with mono-benzyl phthalate] affects the expression of PSMA3 mRNA (PMID 39752319)
- [monoethyl phthalate co-treated with mono-(2-ethylhexyl)phthalate co-treated with monobutyl phthalate co-treated with monoisononylphthalate co-treated with mono-isobutyl phthalate co-treated with mono-benzyl phthalate] affects the expression of PTTG1 mRNA (PMID 39752319)
- [monoethyl phthalate co-treated with mono-(2-ethylhexyl)phthalate co-treated with monobutyl phthalate co-treated with monoisononylphthalate co-treated with mono-isobutyl phthalate co-treated with mono-benzyl phthalate] affects the expression of RACK1 mRNA (PMID 39752319)
